Organism: Escherichia coli K-12 MG1655
Source: EcoCyc 27.1

Steps:
1. phosphoenolpyruvate + D-erythrose 4-phosphate + H2O => 3-deoxy-D-arabino-heptulosonate 7-phosphate + phosphate (EC 2.5.1.54)
   enzyme: 3-deoxy-7-phosphoheptulonate synthase, encoded by aroF (b2601); inhibited by 3-deoxy-D-arabino-heptulosonate 7-phosphate, L-tyrosine (competitive), phosphate (noncompetitive), phosphate; Km D-erythrose 4-phosphate 81.4 µM, phosphoenolpyruvate 9 µM, phosphoenolpyruvate 13 µM, D-erythrose 4-phosphate 96.5 µM, phosphoenolpyruvate 5.8 µM; kcat phosphoenolpyruvate 29.5 /s, phosphoenolpyruvate 32 /s, phosphoenolpyruvate 122 /s; evidence: experimental, PMID 6104668, 6146618, 9387
   enzyme: 3-deoxy-7-phosphoheptulonate synthase, encoded by aroH (b1704); activated by Fe2+; inhibited by L-tryptophan; Km D-erythrose 4-phosphate 76 µM; kcat phosphoenolpyruvate 20.6 /s; evidence: experimental, PMID 1677907, 4218228, 4939760, 2903857, 6167722, 1672127, 9398312
   enzyme: 3-deoxy-7-phosphoheptulonate synthase, encoded by aroG (b0754); cofactors: Fe2+; inhibited by 2-phospho-D-glycerate (competitive), L-dihydrophenylalanine, 3-methylphosphoenolpyruvate (competitive), 3-propylphosphoenolpyruvate (competitive), L-alanine, β-2-thienyl-D,L-Alanine, 2,3-diphospho-D-glycerate (competitive), L-phenylalanine (allosteric), L-phenylalanine, 2 (competitive); Km D-erythrose 4-phosphate 21 µM, D-erythrose 4-phosphate 86 µM, D-erythrose 4-phosphate 250 µM, D-erythrose 4-phosphate 900 µM, phosphoenolpyruvate 9 µM, phosphoenolpyruvate 35 µM, phosphoenolpyruvate 80 µM; kcat phosphoenolpyruvate 32 /s, phosphoenolpyruvate 62.3 /s, D-erythrose 4-phosphate 71 /s; evidence: experimental, PMID 6125934, 15837321, 12952, 26682, 27065204, 10988284, 9883883, 15378531. Note: The enzyme was initially isolated from the E. coli W mutant 83-24 [PMID 14850475, 13654249].  L-tryptophan and L-tyrosine also inhibit the enzymatic activity by ~20% at a concentration of 100 µM [PMID 27065204].
2. 3-deoxy-D-arabino-heptulosonate 7-phosphate => phosphate + 3-dehydroquinate (EC 4.2.3.4)
   enzyme: 3-dehydroquinate synthase, encoded by aroB (b3389); cofactors: Zn2+, NAD+, Co2+; inhibited by a oxygen substituted quinate, DAHP-o-methyl glycoside, α-(2,6-anhydro-3-deoxy-D-arabino-heptulopyranosid)onate 7-phosphonate (competitive), α-(2,6-anhydro-3-deoxy-D-arabino-heptulopyranosid)onate 7-phosphate (competitive), β-(2,6-anhydro-3-deoxy-D-arabino-heptulopyranosid)onate 7-phosphate (competitive), NAD+, 3-deoxy-D-arabino-heptulosonate 7-phosphate (competitive); Km 3-deoxy-D-arabino-heptulosonate 7-phosphate 0.55 µM, 3-deoxy-D-arabino-heptulosonate 7-phosphate 0.6 µM, 3-deoxy-D-arabino-heptulosonate 7-phosphate 5.7 µM, 3-deoxy-D-arabino-heptulosonate 7-phosphate 33 µM; kcat 3-deoxy-D-arabino-heptulosonate 7-phosphate 16 /s, 3-deoxy-D-arabino-heptulosonate 7-phosphate 25000 /s; evidence: experimental, PMID 353051, 344312, 6386050, 793638, 3009224, 2514789
3. 3-dehydroquinate <=> H2O + 3-dehydroshikimate (EC 4.2.1.10)
   enzyme: 3-dehydroquinate dehydratase, encoded by aroD (b1693); inhibited by 3-dehydroquinate, chloride (competitive), acetate (competitive), diethylpyrocarbonate, sodium tetrahydridoborate, succinate (competitive); Km 3-dehydroquinate 15 µM, 3-dehydroquinate 440 µM, 3-dehydroquinate 18 µM; evidence: experimental, PMID 3541912, 7021325, 2950851
4. H+ + NADPH + 3-dehydroshikimate => NADP+ + shikimate (EC 1.1.1.25)
   enzyme: shikimate dehydrogenase, encoded by aroE (b3281); inhibited by shikimate (mixed); Km shikimate 130 µM, NADP+ 58 µM, shikimate 102 µM, NADP+ 347 µM, 3-dehydroquinate 1200 µM, 3-dehydroshikimate 110 µM, NADP+ 56 µM, shikimate 65 µM; kcat shikimate 190 /s, NADP+ 186 /s, shikimate 8750 /s, shikimate 236.667 /s; evidence: experimental, PMID 3883995, 12637497, 21279669, 28633311. Note: The enzyme is often assayed in the reverse direction in vitro [PMID 3883995, 12637497]. It is also able to further dehydrogenate 3-dehydroshikimate to 3,5-dehydroshikimate, which spontaneously converts to gallic acid [PMID 21279669].  Partial purification of the enzyme from E. coli W was reported by [PMID 14367339].  Contrary to previous results, [PMID 28633311] showed a small amount of activity of the wild-type enzyme with NAD+.
5. shikimate + ATP => H+ + shikimate 3-phosphate + ADP (EC 2.7.1.71)
   enzyme: shikimate kinase, encoded by aroL (b0388); cofactors: Mg2+; Km ATP 160 µM, shikimate 200 µM; evidence: experimental, PMID 222728, 3001024, 3001025, 3026317, 3001029, 3037263
   enzyme: shikimate kinase, encoded by aroK (b3390); Km shikimate 400 µM, shikimate 5000 µM, shikimate 20000 µM; evidence: author statement, experimental, PMID 222728, 1309529, 3001029, 8682786, 22728194, 27558633, 3037263, 23526945. Note: In unpublished observations cited in [PMID 3001029], the Km for shikimate appeared to be >20 mM. With partially purified enzyme, the Km for shikimate was >5 mM [PMID 3037263].
6. shikimate 3-phosphate + phosphoenolpyruvate <=> 5-enolpyruvoyl-shikimate 3-phosphate + phosphate (EC 2.5.1.19)
   enzyme: 3-phosphoshikimate 1-carboxyvinyltransferase, encoded by aroA (b0908); activated by phosphoenolpyruvate; inhibited by 5-enolpyruvoyl-shikimate 3-phosphate, pyridoxal 5'-phosphate, glyphosate (competitive), pyruvate, 3-bromopyruvate; Km phosphoenolpyruvate 60 µM, shikimate 3-phosphate 3.2 µM, shikimate 3-phosphate 18 µM, shikimate 3-phosphate 48 µM, shikimate 3-phosphate 110 µM, shikimate 3-phosphate 140 µM, phosphate 2500 µM, phosphate 4600 µM, phosphoenolpyruvate 21 µM, phosphoenolpyruvate 22.3 µM, phosphoenolpyruvate 25 µM, phosphoenolpyruvate 40 µM, phosphoenolpyruvate 45 µM, phosphoenolpyruvate 88 µM, phosphoenolpyruvate 100 µM, phosphoenolpyruvate 150 µM, phosphoenolpyruvate 160 µM, phosphoenolpyruvate 22500 µM, shikimate 3-phosphate 20 µM, shikimate 3-phosphate 135 µM, 5-enolpyruvoyl-shikimate 3-phosphate 11 µM, phosphate 2.5 µM, phosphoenolpyruvate 15 µM, shikimate 3-phosphate 3.5 µM; kcat shikimate 3-phosphate 56.6 /s, 5-enolpyruvoyl-shikimate 3-phosphate 1.2e-05 /s, phosphoenolpyruvate 4.5e-06 /s, phosphoenolpyruvate 4.9e-05 /s, phosphoenolpyruvate 8e-05 /s, phosphoenolpyruvate 14 /s, phosphoenolpyruvate 26.4 /s, phosphoenolpyruvate 32 /s, phosphoenolpyruvate 100 /s; evidence: experimental, PMID 6351837, 4942558, 3518706, 6229418, 3121621, 4289188
7. 5-enolpyruvoyl-shikimate 3-phosphate => phosphate + chorismate (EC 4.2.3.5)
   enzyme: chorismate synthase, encoded by aroC (b2329); cofactors: FMNH2; inhibited by (6R)-6-fluoro-5-enolpyruvoylshikimate 3-phosphate (competitive), (6S)-6-fluoro-5-enolpyruvoylshikimate 3-phosphate (competitive); Km 5-enolpyruvoyl-shikimate 3-phosphate 1.3 µM; evidence: experimental, PMID 8703965, 7978236, 10956653, 7559411, 2969724
8. chorismate => prephenate (EC 5.4.99.5)
   enzyme: chorismate mutase, encoded by pheA (b2599); inhibited by (S)-2-hydroxyglutarate, 2,4,6-trinitrobenzene sulfonate, L-phenylalanine (allosteric), citrate (competitive), prephenate (competitive); Km chorismate 24 µM; evidence: experimental, PMID 7030214. Note: In this enzyme reaction, chorismate undergoes a Claisen rearrangement to form prephenate (in [PMID 15820980]).
   enzyme: chorismate mutase, encoded by tyrA (b2600); inhibited by prephenate, L-tyrosine; Km chorismate 92 µM; evidence: experimental, PMID 7044424. Note: An alternate Km value of 140 µM has been reported for chorismate [PMID 6809460].  The Km for chorismate has been reported to shift to 40 µM in the presence of NAD+ [PMID 6338013].  Tyrosine cooperatively inhibits chorismate mutase activity in the presence of NAD+, although it never surpasses 50% inhibition of the reaction. NAD+ and tyrosine both dramatically increase the affinity of the enzyme for each other [PMID 6338013]. Contrasting research has shown that tyrosine is only a marginal inhibitor of chorismate mutase activity [PMID 16269762].
9. H+ + prephenate => 2-oxo-3-phenylpropanoate + H2O + CO2 (EC 4.2.1.51)
   enzyme: prephenate dehydratase, encoded by pheA (b2599); inhibited by α-oxo-1-carboxy-4-tetrahydrothiopyranpropanoate S-oxide (competitive), chorismate, 5,5'-dithio-bis-2-nitrobenzoate, L-phenylalanine (allosteric), trans-aconitate (competitive), α-oxo-1-carboxy-5,6-dihydrothiopyranpropanoate S-oxide (competitive), N-ethylmaleimide, tetranitromethane, cis-aconitate (competitive); Km prephenate 470 µM; evidence: experimental, PMID 7030214
10. 2-oxo-3-phenylpropanoate + L-glutamate <=> L-phenylalanine + 2-oxoglutarate (EC 2.6.1.1, 2.6.1.57, 2.6.1.27)
   enzyme: phenylalanine aminotransferase, encoded by tyrB (b4054); cofactors: pyridoxal 5'-phosphate; inhibited by L-tyrosine, 3-methyl-2-oxobutanoate, L-leucine; Km L-phenylalanine 333 µM, 2-oxo-3-phenylpropanoate 3900 µM; evidence: experimental, PMID 236311. Note: Additional kinetic data pertaining to phenylalanine, phenylpyruvate, and oxaloacetate have been determined [PMID 236311, 15983].
   enzyme: phenylalanine transaminase, encoded by ilvE (b3770); evidence: experimental, PMID 378964
   enzyme: phenylalanine transaminase, encoded by aspC (b0928); cofactors: pyridoxal 5'-phosphate; inhibited by 2-methylaspartate (allosteric), maleate (competitive); Km L-phenylalanine 8000 µM; kcat L-phenylalanine 4.73 /s; evidence: experimental, PMID 11736651, 352693
11. chorismate + L-glutamine => H+ + anthranilate + pyruvate + L-glutamate (EC 4.1.3.27)
   enzyme: anthranilate synthase, encoded by trpD (b1263) + trpE (b1264); cofactors: Mg2+; inhibited by 7-methyl-L-tryptophan (competitive), L-tryptophan (noncompetitive), L-tryptophan (competitive); Km chorismate 1.2 µM, chorismate 5.5 µM; evidence: experimental, PMID 4886289. Note: Both tryptophan and 7-methyltryptophan are competitive inhibitors with respect to chorismate [PMID 5333199, 4904235].
12. anthranilate + 5-phospho-α-D-ribose 1-diphosphate => N-(5-phosphoribosyl)-anthranilate + diphosphate (EC 2.4.2.18)
   enzyme: anthranilate phosphoribosyl transferase, encoded by trpD (b1263); Km anthranilate 0.58 µM, 5-phospho-α-D-ribose 1-diphosphate 50 µM; evidence: experimental, PMID 2428387. Note: Tryptophan is a competitive inhibitor with respect to 5-phosphoribosyl 1-pyrophosphate. The Ki for this inhibition is 0.5 µM [PMID 2428387].
13. N-(5-phosphoribosyl)-anthranilate => 1-(o-carboxyphenylamino)-1'-deoxyribulose 5'-phosphate (EC 5.3.1.24)
   enzyme: phosphoribosylanthranilate isomerase, encoded by trpC (b1262); evidence: experimental, PMID 4865047, 7727401. Note: The N-(5'-phosphoribosyl)-anthranilate isomerase reaction catalyzed by TrpC is an intramolecular redox reaction, also known as an Amadori rearrangement. The proposed mechanism favors the direction of 1-(o-carboxyphenylamino)-1'-deoxyribulose-5'-phosphate formation (in [PMID 7727401]).
14. H+ + 1-(o-carboxyphenylamino)-1'-deoxyribulose 5'-phosphate => (1S,2R)-1-C-(indol-3-yl)glycerol 3-phosphate + CO2 + H2O (EC 4.1.1.48)
   enzyme: indole-3-glycerol phosphate synthase, encoded by trpC (b1262); inhibited by 3-methylanthranilate, 5-methylanthranilate, anthranilate, 5-fluoroanthranilate, 4-methylanthranilate, rCdRP; Km 1-(o-carboxyphenylamino)-1'-deoxyribulose 5'-phosphate 5 µM; evidence: experimental, PMID 5332729. Note: In the indole-glycerol phosphate synthase reaction catalyzed by TrpC the substrate 1-(o-carboxyphenylamino)-1'-deoxyribulose-5'-phosphate undergoes an irreversible ring closure to yield indole-3-glycerol-phosphate, carbon dioxide and water (in [PMID 9605328]).  No cofactors or metal ions have been identified as essential for catalysis [PMID 2494074].
15. (1S,2R)-1-C-(indol-3-yl)glycerol 3-phosphate <=> indole + D-glyceraldehyde 3-phosphate (EC 4.1.2.8)
   enzyme: indoleglycerol phosphate aldolase, encoded by trpA (b1260); inhibited by indolepropanol phosphate (competitive); evidence: experimental, PMID 2888759, 13696310. Note: This partial reaction catalyzed by the α subunit alone is reversible, while the overall physiological reaction catalyzed by the α2β2 tryptophan synthase complex is not (in [PMID 1899028]).  The reverse partial reaction (indoleglycerol phosphate synthesis) catalyzed by either the α2β2 complex [PMID 949971], or the α subunit [PMID 949972], has been subjected to steady-state kinetic analysis to define the reaction mechanism.
16. indole + L-serine => L-tryptophan + H2O (EC 4.2.1.122)
   enzyme: tryptophan synthase, encoded by trpB (b1261); cofactors: pyridoxal 5'-phosphate; evidence: experimental, PMID 2021608. Note: In this reaction indole condenses with L-serine to produce L-tryptophan. The ability of the isolated, purified holo-β2-subunit of tryptophan synthase (containing two molecules of pyridoxal 5'-phosphate bound per dimer) to catalyze this reaction was shown in experiments that compared the activities of native holo-β2-subunit and holo-β2-subunit proteolytically nicked at E-296 [PMID 2021608].  This β subunit-catalyzed partial reaction is considered to be practically irreversible (in [PMID 1899028]).
17. prephenate + NAD+ => 4-hydroxyphenylpyruvate + CO2 + NADH (EC 1.3.1.12)
   enzyme: prephenate dehydrogenase, encoded by tyrA (b2600); inhibited by L-tyrosine (competitive); Km prephenate 130 µM; evidence: experimental, PMID 7044424. Note: Tyrosine inhibits competitively with respect to prephenate, with a kI of 100 µM [PMID 4929151, 16269762, 6338013].
   follows step 8
18. 4-hydroxyphenylpyruvate + L-glutamate <=> L-tyrosine + 2-oxoglutarate (EC 2.6.1.1, 2.6.1.57, 2.6.1.5, 2.6.1.27)
   enzyme: tyrosine aminotransferase, encoded by aspC (b0928); evidence: experimental, PMID 352693
   enzyme: tyrosine aminotransferase, encoded by tyrB (b4054); cofactors: pyridoxal 5'-phosphate; inhibited by L-tyrosine, 3-methyl-2-oxobutanoate, L-leucine; Km L-tyrosine 625 µM, 2-oxoglutarate 2500 µM, 4-hydroxyphenylpyruvate 3900 µM; evidence: experimental, PMID 236311. Note: Additional kinetic data pertaining to tyrosine, p-hydroxyphenylpyruvate, and oxaloacetate have been determined [PMID 236311, 15983].

Genes (20): aroF, aroH, aroG, aroB, aroD, aroE, aroL, aroK, aroA, aroC, pheA, tyrA, tyrB, ilvE, aspC, trpD, trpE, trpC, trpA, trpB

Pathway name: superpathway of aromatic amino acid biosynthesis

Identifier: COMPLETE-ARO-PWY
Synonyms: superpathway of L-phenylalanine, L-tyrosine, and L-tryptophan biosynthesis
Pathway class: Individual Amino Acids Biosynthesis
Part of: superpathway of chorismate metabolism
Sub-pathways: superpathway of L-tryptophan biosynthesis; L-tyrosine biosynthesis I; L-phenylalanine biosynthesis I; chorismate biosynthesis I

Summary:
In Escherichia coli the aromatic amino acids phenylalanine, tyrosine and tryptophan are biosynthesized from the principal common precursor chorismate. The conversion of chorismate to prephenate leads to the terminal pathways of phenylalanine and tyrosine biosynthesis. The conversion of chorismate to anthranilate leads to the biosynthesis of tryptophan. Chorismate is also the precursor for biosynthesis of other essential compunds, as shown in the superpathway of chorismate metabolism.

Review: Pittard, J. and J. Yang (2008) "Biosynthesis of the Aromatic Aminio Acids." EcoSal 3.6.1.8
